Alkaline phosphatase (gene LOC100125266, UniProt A6QQR9, BMDBP00198)

Organism: Bos taurus
Type: enzyme
General function: Inorganic ion transport and metabolism

Associated metabolites:
Magnesium; Zinc; Phosphate